MNXR151951: cyanophycin synthase (L-aspartate-adding)

Reaction: L-aspartate + ATP + [L-Asp(4-L-Arg)]n = ADP + [L-Asp(4-L-Arg)]n-L-Asp + phosphate
Not balanced or not checked.
EC numbers: 6.3.2.29 (cyanophycin synthase (L-aspartate-adding))

The same reaction in each source database:
- SABIO-RK 13434: ATP + L-Aspartate + [L-Asp(4-L-Arg)]n = ADP + Phosphate + [L-Asp(4-L-Arg)]n-L-Asp
